DNA damage-binding protein 2 (gene DDB2, UniProt Q2YDS1, HMDBP12802); also called Damage-specific DNA-binding protein 2

Organism: Danio rerio
Specific function: Protein, which is both involved in DNA repair and protein ubiquitination, as part of the UV-DDB complex and DCX (DDB1-CUL4-X-box) complexes, respectively. Core component of the UV-DDB complex (UV-damaged DNA-binding protein complex), a complex that recognizes UV-induced DNA damage and recruit proteins of the nucleotide excision repair pathway (the NER pathway) to initiate DNA repair. The UV-DDB complex preferentially binds to cyclobutane pyrimidine dimers (CPD), 6-4 photoproducts (6-4 PP), apurinic sites and short mismatches. Also functions as the substrate recognition module for the DCX (DDB2-CUL4-X-box) E3 ubiquitin-protein ligase complex DDB2-CUL4-ROC1 (also known as CUL4-DDB-ROC1 and CUL4-DDB-RBX1). The DDB2-CUL4-ROC1 complex may ubiquitinate histone H2A, histone H3 and histone H4 at sites of UV-induced DNA damage. The ubiquitination of histones may facilitate their removal from the nucleosome and promote subsequent DNA repair.
Domains: WD40 (PF00400)

Associated metabolites
Cyclobutane

Pathways
protein ubiquitination

Gene Ontology
Biological process: protein ubiquitination; DNA repair; response to UV
Cellular component: Cul4-RING E3 ubiquitin ligase complex; nucleus
Molecular function: damaged DNA binding

References
PMID 23594743, PMID 19109893, PMID 22118460